Trichostrongylus retortaeformis (SBML model, repository KevinJChen/cellcollective)

Publication: PMID 22253585

Co-infections alter the host immune response but how the systemic and local processes at the site of infection interact is still unclear. The majority of studies on co-infections concentrate on one of the infecting species, an immune function or group of cells and often focus on the initial phase of the infection. Here, we used a combination of experiments and mathematical modelling to investigate the network of immune responses against single and co-infections with the respiratory bacterium Bordetella bronchiseptica and the gastrointestinal helminth Trichostrongylus retortaeformis. Our goal was to identify representative mediators and functions that could capture the essence of the host immune response as a whole, and to assess how their relative contribution dynamically changed over time and between single and co-infected individuals. Network-based discrete dynamic models of single infections were built using current knowledge of bacterial and helminth immunology; the two single infection models were combined into a co-infection model that was then verified by our empirical findings. Simulations showed that a T helper cell mediated antibody and neutrophil response led to phagocytosis and clearance of B. bronchiseptica from the lungs. This was consistent in single and co-infection with no significant delay induced by the helminth. In contrast, T. retortaeformis intensity decreased faster when co-infected with the bacterium. Simulations suggested that the robust recruitment of neutrophils in the co-infection, added to the activation of IgG and eosinophil driven reduction of larvae, which also played an important role in single infection, contributed to this fast clearance. Perturbation analysis of the models, through the knockout of individual nodes (immune cells), identified the cells critical to parasite persistence and clearance both in single and co-infections. Our integrated approach captured the within-host immuno-dynamics of bacteria-helminth infection and identified key components that can be crucial for explaining individual variability between single and co-infections in natural populations.

Compartments: extracellular; cytosol

Species
- IS [extracellular]: symbol S_23; fixed. T. retortaeformis Larvae (mouse)
- IL12II [cytosol]: symbol S_1; initial 0; levels 0-1. Interleukin 12 in systemic compartment (mouse)
- IgG [cytosol]: symbol S_2; initial 0; levels 0-1. Antibody G (mouse)
- NE [cytosol]: symbol S_3; initial 0; levels 0-1. Recruited neutrophils (mouse) for more info: http://www.ncbi.nlm.nih.gov/mesh/68009504
- EC [cytosol]: symbol S_4; initial 0; levels 0-1. Epithelial cells in lung/intestine (mouse) for more info: http://www.ncbi.nlm.nih.gov/mesh/68004847
- DCII [cytosol]: symbol S_5; initial 0; levels 0-1. Dendritic cells in the systemic compartment, more info: http://www.ncbi.nlm.nih.gov/mesh/68003713
- Th2I [cytosol]: symbol S_6; initial 0; levels 0-1. Th2 cells in lungs/small intestine (mouse)
- T0 [cytosol]: symbol S_7; initial 0; levels 0-1. Naive T cells (mouse)
- IL13 [cytosol]: symbol S_8; initial 0; levels 0-1. Interleukin 13 (mouse) UniProt AccessionID: P20109
- PIC [cytosol]: symbol S_9; initial 0; levels 0-1. Pro-inflammatory cytokines (mouse) for more info: http://www.ncbi.nlm.nih.gov/mesh/68016207
- Th1I [cytosol]: symbol S_10; initial 0; levels 0-1. T helper cells subtype I in lungs/small intestine (mouse)
- IL4I [cytosol]: symbol S_11; initial 0; levels 0-1. Interleukin 4 in the small intestines/lungs (mouse) UniProt AccessionID: P07750
- IL10I [cytosol]: symbol S_12; initial 0; levels 0-1. Interleukin 10 in lungs/small intestine (mouse) UniProt AccessionID: P18893
- IL4II [cytosol]: symbol S_13; initial 0; levels 0-1. Interleukin 4 in systemic compartment (mouse) UniProt AccessionID: P07750
- EL [cytosol]: symbol S_14; initial 0; levels 0-1. resident eosinophils (mouse) for more info: http://www.ncbi.nlm.nih.gov/mesh/68004804
- AD [cytosol]: symbol S_15; initial 0; levels 0-1. T. retortaeformis- a gastrointestinal helmith (mouse)
- EL2 [cytosol]: symbol S_16; initial 0; levels 0-1. recruited eosinophils (mouse) for more info: http://www.ncbi.nlm.nih.gov/mesh/68004804
- IL5 [cytosol]: symbol S_17; initial 0; levels 0-1. Interleukin 5 (mouse) UniProt AccessionID: P04401
- IgA [cytosol]: symbol S_18; initial 0; levels 0-1. Antibody A (mouse)
- TEL [cytosol]: symbol S_19; initial 0; levels 0-1. total eosinophils (mouse) for more info: http://www.ncbi.nlm.nih.gov/mesh/68004804
- Th2II [cytosol]: symbol S_20; initial 0; levels 0-1. Th2 cells in systemic compartment (mouse) for more info: http://www.ncbi.nlm.nih.gov/mesh/68018418
- IgE [cytosol]: symbol S_21; initial 0; levels 0-1. Antibody E (mouse)
- DCI [cytosol]: symbol S_22; initial 0; levels 0-1. Dendritic cells in lungs/small intestine, for more info: http://www.ncbi.nlm.nih.gov/mesh/68003713
- BC [cytosol]: symbol S_24; initial 0; levels 0-1. B-Lymphocytes. See link: http://www.ncbi.nlm.nih.gov/mesh/68001402
- IFNgI [cytosol]: symbol S_25; initial 0; levels 0-1. Interferon gamma in lungs/small intestine (mouse)
- Th1II [cytosol]: symbol S_26; initial 0; levels 0-1. T helper cells subtype I in systemic compartment (mouse)

Logical rules
- IL12II [cytosol]: level 1 if S_5 = 1 and S_7 = 1 and not (S_13 = 1); otherwise 0
   inputs: T0 [cytosol] (activates), DCII [cytosol] (activates), IL4II [cytosol] (inhibits)
   DCII in conjunction with T0 positively regulates IL12II [1]. IL4II negatively regulates IL12II [1].
- IgG [cytosol]: level 1 if S_24 = 1; otherwise 0
   inputs: BC [cytosol] (activates)
   BC positively regulates IgG [1].
- NE [cytosol]: level 1 if S_25 = 1 and not (S_12 = 1 or S_11 = 1) or S_9 = 1 and S_15 = 1 and not (S_12 = 1 or S_11 = 1); otherwise 0
   inputs: IFNgI [cytosol] (activates), IL4I [cytosol] (inhibits), IL10I [cytosol] (inhibits), PIC [cytosol] (activates), AD [cytosol] (activates)
   PIC in conjunction with AD activate NE [1]. IFNgI positively regulates NE [1]. IL4I negatively regulates NE [1]. IL10I inhibits NE [1].
- EC [cytosol]: level 1 if S_15 = 1 or S_23 = 1; otherwise 0
   inputs: IS [extracellular] (activates), AD [cytosol] (activates)
   AD positively regulates EC [1]. IS positively regulates EC [1].
- DCII [cytosol]: level 1 if S_22 = 1; otherwise 0
   inputs: DCI [cytosol] (activates)
   DCI positively regulates DCII [1].
- Th2I [cytosol]: level 1 if S_20 = 1; otherwise 0
   inputs: Th2II [cytosol] (activates)
   Th2II positively regulates Th2I [1].
- T0 [cytosol]: level 1 if S_5 = 1; otherwise 0
   inputs: DCII [cytosol] (activates)
   DCII positively regulates T0 [1].
- IL13 [cytosol]: level 1 if S_16 = 1 or S_14 = 1 and S_23 = 1 or S_6 = 1; otherwise 0
   inputs: Th2I [cytosol] (activates), EL2 [cytosol] (activates), IS [extracellular] (activates), EL [cytosol] (activates)
   IS and EL in conjunction activate IL13 [1,9]. EL2 positively regulates IL13 [1]. Th2I activates IL13 [1,2,3,4,5,6,7,8]
- PIC [cytosol]: level 1 if S_4 = 1 and not (S_18 = 1 or S_12 = 1); otherwise 0
   inputs: EC [cytosol] (activates), IL10I [cytosol] (inhibits), IgA [cytosol] (inhibits)
   EC positively regulates PIC [1]. IgA negatively regulates PIC [1]. IL10I negatively regulates PIC [1].
- Th1I [cytosol]: level 1 if S_26 = 1; otherwise 0
   inputs: Th1II [cytosol] (activates)
   Th1II positively regulates Th1I [1].
- IL4I [cytosol]: level 1 if S_13 = 1; otherwise 0
   inputs: IL4II [cytosol] (activates)
   IL4II positively regulates IL4I [1].
- IL10I [cytosol]: level 1 if S_6 = 1; otherwise 0
   inputs: Th2I [cytosol] (activates)
   Th2I positively regulates Il10I [1].
- IL4II [cytosol]: level 1 if S_16 = 1 or S_5 = 1 and S_7 = 1 and not (S_1 = 1) or S_20 = 1 and not (S_1 = 1); otherwise 0
   inputs: T0 [cytosol] (activates), Th2II [cytosol] (activates), EL2 [cytosol] (activates), DCII [cytosol] (activates), IL12II [cytosol] (inhibits)
   DCII in conjunction T0 positively regulates IL4II [1]. Th2II positively regulates IL4II [1]. IL12II negatively regulates IL4II [1]. EL2 negatively regulates IL4II [1].
- EL [cytosol]: level 1 if S_23 = 1 and not (S_16 = 1); otherwise 0
   inputs: EL2 [cytosol] (inhibits), IS [extracellular] (activates)
   IS positively regulates EL [1,2]. El2 negatively regulates EL [1].
- AD [cytosol]: level 1 if S_15 = 1 and not (S_2 = 1 and S_3 = 1) or S_23 = 1 and not (S_2 = 1 and S_3 = 1); otherwise 0
   inputs: IS [extracellular] (activates), NE [cytosol] (activates), AD [cytosol] (activates), IgG [cytosol] (inhibits)
   IS positively regulates AD [1]. AD positively regulates AD [1,2,3]. NE negatively regulates AD [1,2,3]. IgG negatively regulates AD [1].
- EL2 [cytosol]: level 1 if S_21 = 1 and S_17 = 1 or S_8 = 1 and S_17 = 1; otherwise 0
   inputs: IgE [cytosol] (activates), IL5 [cytosol] (activates), IL13 [cytosol] (activates)
   IL5 in conjunction with IgE activates EL2 [1]. IL5 in conjunction with IL13 activates EL2 [1].
- IL5 [cytosol]: level 1 if S_6 = 1 or S_16 = 1; otherwise 0
   inputs: Th2I [cytosol] (activates), EL2 [cytosol] (activates)
   EL2 activates IL5 [1]. Th2I activates IL5 [1,2,3,4,5,6,7,8].
- IgA [cytosol]: level 1 if S_24 = 1 and S_23 = 1; otherwise 0
   inputs: BC [cytosol] (activates), IS [extracellular] (activates)
   BC activates IgA [1]. IS activates IgA [1].
- TEL [cytosol]: level 1 if S_16 = 1 or S_14 = 1; otherwise 0
   inputs: EL2 [cytosol] (activates), EL [cytosol] (activates)
   EL positively regulates TEL [1]. EL2 positively regulates TEL [1].
- Th2II [cytosol]: level 1 if S_5 = 1 and S_7 = 1 and not (S_1 = 1); otherwise 0
   inputs: T0 [cytosol] (activates), DCII [cytosol] (activates), IL12II [cytosol] (inhibits)
   DCII in conjunction with T0 activates Th2II [1]. IL12II inhibites Th2II [1].
- IgE [cytosol]: level 1 if S_8 = 1 and S_24 = 1 or S_13 = 1 and S_24 = 1; otherwise 0
   inputs: IL13 [cytosol] (activates), BC [cytosol] (activates), IL4II [cytosol] (activates)
   BC in conjunction with IL13 positively regulate IgE [1]. BC in conjunction with IL4II positively regulate IgE [1].
- DCI [cytosol]: level 1 if S_9 = 1; otherwise 0
   inputs: PIC [cytosol] (activates)
   PIC positively regulates DCI [1].
- BC [cytosol]: level 1 if S_24 = 1 or S_7 = 1; otherwise 0
   inputs: T0 [cytosol] (activates), BC [cytosol] (activates)
   T0 positively regulates BC. BC positively regulates itself [1].
- IFNgI [cytosol]: level 1 if S_10 = 1 or S_22 = 1; otherwise 0
   inputs: DCI [cytosol] (activates), Th1I [cytosol] (activates)
   DCI positively regulates IFNgI [1,2]. Th1I activates IFNgI [1].
- Th1II [cytosol]: level 1 if S_5 = 1 and S_7 = 1 and S_1 = 1; otherwise 0
   inputs: T0 [cytosol] (activates), DCII [cytosol] (activates), IL12II [cytosol] (activates)
   DCII in conjuction with T0 and Il12II positively regulates Th1II [1].